Aldosterone synthase deficiency
KEGG disease H00258
Also called: Corticosterone methyloxidase type I deficiency; Corticosterone methyloxidase type II deficiency
Category: Endocrine and metabolic disease

Aldosterone synthase deficiency is an autosomal recessive disorder caused by a defect in the final biochemical step of aldosterone biosynthesis, the 18-hydroxylation of 18-hydroxycorticosterone to aldosterone. This disease is characterized by life-threatening salt-loss, failure to thrive, hyponatraemia and hyperkalaemia in early infancy. In type I deficiency, aldosterone is undetectable, whereas in type II aldosterone can be low or normal.

[Genes]
CYP11B2 (cytochrome P450 family 11 subfamily B member 2)

[Pathways]
Steroid hormone biosynthesis (hsa00140)

[Networks]
Steroid hormone biosynthesis (nt06019)

[Classification]
Human diseases in ICD-11 classification > 05 Endocrine, nutritional or metabolic diseases > Endocrine diseases > Disorders of the adrenal glands or adrenal hormone system > 5A73  Hypoaldosteronism
Pathway-based classification of diseases > Lipid/glycolipid metabolism > nt06019  Steroid hormone biosynthesis

[Cross-references]
ICD-11: 5A73
MeSH: C537806
OMIM: 203400 610600

[References]
White PC. Aldosterone synthase deficiency and related disorders. Mol Cell Endocrinol 217:81-7 (2004) doi:10.1016/j.mce.2003.10.013
Wasniewska M et al. Aldosterone synthase deficiency type I with no documented homozygous mutations in the CYP11B2 gene. Eur J Endocrinol 144:59-62 (2001) doi:10.1530/eje.0.1440059
Peter M et al. Disorders of the aldosterone synthase and steroid 11beta-hydroxylase deficiencies. Horm Res 51:211-22 (1999) doi:10.1159/000023374
